NAD(+) biosynthesis in Shewanella sediminis (strain HAW-EB3)

Class: Cofactor biosynthesis

Sub-pathway: deamido-NAD(+) from nicotinate D-ribonucleotide
Step 1 of 1: Probable nicotinate-nucleotide adenylyltransferase, gene nadD (Ssed_3482), UniProt A8FZ13, EC 2.7.7.18
  nicotinate beta-D-ribonucleotide + ATP + H(+) = deamido-NAD(+) + diphosphate [RHEA:22860]
  Function: Catalyzes the reversible adenylation of nicotinate mononucleotide (NaMN) to nicotinic acid adenine dinucleotide (NaAD).
  Evidence for the pathway: by sequence model

Sub-pathway: NAD(+) from deamido-NAD(+) (ammonia route)
Step 1 of 1: NH(3)-dependent NAD(+) synthetase, gene nadE (Ssed_1802), UniProt A8FU90, EC 6.3.1.5
  deamido-NAD(+) + NH4(+) + ATP = AMP + diphosphate + NAD(+) + H(+) [RHEA:21188]
  Function: Catalyzes the ATP-dependent amidation of deamido-NAD to form NAD. Uses ammonia as a nitrogen source.
  Evidence for the pathway: by sequence model
